ribonucleoside-diphosphate reductase (class I) (EC 1.17.4.1): catalytic mechanism

Ribonucleoside-diphosphate reductase (RNR) catalyses the biosynthesis of deoxyribonucleotides from the corresponding ribonucleotides using thioredoxin as a co-substrate. This entry represents the class I RNRs. Class I enzymes consist of two homodimeric proteins, R1 (alpha2), coded by the nrdA gene, and R2 (beta2), coded by nrdB. The large alpha chain harbours the catalytic site and binding sites for allosteric effectors. The small beta chain contains an oxygen-linked diferric centre and, in its active form, a stable tyrosyl free radical.
Reference protein: Ribonucleoside-diphosphate reductase 1 subunit alpha, nrdA (P00452) of Escherichia coli (strain K12); Ribonucleoside-diphosphate reductase 1 subunit beta, nrdB (P69924) of Escherichia coli (strain K12)
Reaction: L-cystine residue (CHEBI:50058) + 2'-deoxyribonucleoside 5'-diphosphate(3-) (CHEBI:73316) + water (CHEBI:15377) => 2 L-cysteine residue (CHEBI:29950) + nucleoside 5'-diphosphate(3-) (CHEBI:57930)

Mechanism proposal 1 (rating 3 of 3): Non native reaction. This is the catalysis reaction of 2′-deoxy-2′-methylidenecytidine-5′-diphosphate ((CH2dCDP) into a 2′-methyl-3′-ketodeoxyribonucleotide, an inhibitor. This happens via a radical transport chain from R2 subunit to R1 subunit. The R1 subunit receives the radical on Cys439 which proceeds to donate it via hydrogen radical transfer to the substrate. The substrate is in concert deprotonated by Glu441. This causes a rearrangement of the radical and intramolecular bonds leading the substrates C6 to deprotonate Cys225 and return the now C2 radical back to Cys439.
Step 1. First step is a radical transfer from subunit R2 to subunit R1 via pi-bonded tyrosines. The radical ends up on Cys439.
Step 2. The Cys439 performs a hydrogen radical transfer giving the radical to the C3 atom. This action causes Glu441 to remove a proton from the C3-OH oxygen.
Step 3. The CH2dCDP molecule rearranges to form a double bond on the C3-O bond and transfers the radical to C2. This transfer of radical forces the double bond between C2 and C6 to break and Cys225 to donate a proton to the substrate.
Step 4. The radical is then returned to Cys439 via another hydrogen radical transfer to C2 of the substrate.
Chemical components: hydrogen transfer, radical propagation
References: Understanding the Mechanism for Ribonucleotide Reductase Inactivation by 2'- Deoxy-2'-methylenecytidine-5'-diphosphate. (PMID:26616078); Function of the diiron cluster of Escherichia coli class Ia ribonucleotide reductase in proton-coupled electron transfer. (PMID:23676140); Hydrogen bond network between amino acid radical intermediates on the proton-coupled electron transfer pathway of E. coli α2 ribonucleotide reductase. (PMID:25516424)

Mechanism proposal 2 (rating 3 of 3): The reaction is initiated by binding of the substrate into the active site of the reduced enzyme. In the E. coli enzyme this leads to a transfer of the radical function from Y122 of the R2 protein to C439 of the R1 protein, generating a thiol radical. The radical initiates the reduction of the ribonucleotide by abstracting the 3′-hydrogen atom, thereby generating a substrate radical. Radical formation facilitates the leaving of the protonated OH-group at C-2′. A substrate cation radical is generated that subsequently is reduced by the redox-active cysteine pair C225 and C462. Finally the hydrogen atom stored at C439 is returned to C-3′ with regeneration of the thiol radical at C439. E441 and N437 stabilise the interaction between enzyme and substrate by hydrogen bonding to the oxygens at C-3′ and C-2′, respectively.
References: Direct Interfacial Y731 Oxidation in α2 by a Photoβ2 Subunit of E. coli Class Ia Ribonucleotide Reductase. (PMID:26504513); Mössbauer properties of the diferric cluster and the differential iron(II)-binding affinity of the iron sites in protein R2 of class Ia Escherichia coli ribonucleotide reductase: a DFT/electrostatics study. (PMID:21837345); DFT calculations for intermediate and active states of the diiron center with a tryptophan or tyrosine radical in Escherichia coli ribonucleotide reductase. (PMID:21322584); Function of the diiron cluster of Escherichia coli class Ia ribonucleotide reductase in proton-coupled electron transfer. (PMID:23676140); Hydrogen bond network between amino acid radical intermediates on the proton-coupled electron transfer pathway of E. coli α2 ribonucleotide reductase. (PMID:25516424); Charge-Transfer Dynamics at the α/β Subunit Interface of a Photochemical Ribonucleotide Reductase. (PMID:26710997); A new mechanism-based radical intermediate in a mutant R1 protein affecting the catalytically essential Glu441 in Escherichia coli ribonucleotide reductase. (PMID:9395490); Kinetics of radical intermediate formation and deoxynucleotide production in 3-aminotyrosine-substituted Escherichia coli ribonucleotide reductases. (PMID:21612216); Crystal structure of reduced protein R2 of ribonucleotide reductase: the structural basis for oxygen activation at a dinuclear iron site (PMID:8805591)

Catalytic residues:
- Tyr123 (Tyr122 in PDB 5cnv chain G, CATH 1.10.620.20): pi-pi interaction, single electron relay
- Cys225 (Cys225 in PDB 5cnv chain A, CATH 3.20.70.20): proton donor
- Asn437 (Asn437 in PDB 5cnv chain A, CATH 3.20.70.20): 
- Cys439 (Cys439 in PDB 5cnv chain A, CATH 3.20.70.20): hydrogen radical acceptor, hydrogen radical donor, single electron acceptor
- Glu441 (Glu441 in PDB 5cnv chain A, CATH 3.20.70.20): proton acceptor
- Cys462 (Cys462 in PDB 5cnv chain A, CATH 3.20.70.20): 
- Tyr731 (Tyr731 in PDB 5cnv chain A, CATH 3.20.70.20): pi-pi interaction, single electron relay
- Tyr730 (Tyr730 in PDB 5cnv chain A, CATH 3.20.70.20): pi-pi interaction, single electron relay
- Asp238 (Asp237 in PDB 5cnv chain G, CATH 1.10.620.20): 
- Glu116 (Glu115 in PDB 5cnv chain G, CATH 1.10.620.20): 
- Glu351 (GluNone in PDB 5cnv chain G, CATH 1.10.620.20): 
- Tyr357 (TyrNone in PDB 5cnv chain G, CATH 1.10.620.20):
